Curated chemical-gene interactions, Comparative Toxicogenomics Database
Organism: Clarias gariepinus

Effects on cell and tissue processes:
- Biological Products inhibits the reaction [[Chlorpyrifos results in decreased urate metabolic process] which results in increased abundance of the compound], in Serum (PMID 32500495)
- [Chlorpyrifos results in decreased urate metabolic process] which results in increased abundance of the compound, in Serum (PMID 32500495)

Compound: Urea (MeSH D014508)
